Fomivirsen (INN)
KEGG drug D07989

Properties
* Formula: C204H243N63O114P20S20
* Exact mass: 6657.4321
* Mol weight: 6662.29
* Type: Nucleotide Antisense oligonucleotide
* Sequence: (DNA) d(G-C-G-T-T-T-G-C-T-C-T-T-C-T-T-C-T-T-G-C-G) (-bond:P-thio)

Efficacy
* Antiviral, Translation inhibitor

Targets
* HCMV IE2 (mRNA)

Pathways of the targets
* Human cytomegalovirus infection (ko05163)

Class
* Antiviral
* DG01937  Anti-cytomegalovirus agent

Classification
* Anatomical Therapeutic Chemical (ATC) classification > S SENSORY ORGANS > S01 OPHTHALMOLOGICALS > S01A ANTIINFECTIVES > S01AD Antivirals > S01AD08 Fomivirsen
* Drug groups > Antiviral > DG01937  Anti-cytomegalovirus agent > DG01125  Fomivirsen
* Antimicrobials > Antivirals > Polyprotein cleavage inhibitor > HCMV IE2 antisense
* Antimicrobials abbreviations > Antivirals > Polyprotein cleavage inhibitor > HCMV IE2 antisense

Comment
* Therapy of cytomegalovirus retinitis
* ATC code: S01AD08
* Chemical structure group: DG01125

Cross-references
* CAS: 144245-52-3
* PubChem: 96024683
